Alpha-N-acetylgalactosaminidase (gene NAGA, UniProt Q8ECL7, HMDBP13598); also called Glycosyl hydrolase family 109 protein

Organism: Shewanella oneidensis MR-1
EC: 3.2.1.49
Specific function: Glycosidase that has specific alpha-N-acetylgalactosaminidase activity.
Domains: GFO_IDH_MocA (PF01408), TAT_signal (PF10518)

Reactions
Water + IV3GalNAca-Gb4Cer = N-Acetyl-b-D-galactosamine + Globoside (experimental data; R05966)

Associated metabolites
Hapten

Gene Ontology
Biological process: metabolic process
Molecular function: nucleotide binding; alpha-N-acetylgalactosaminidase activity

References
PMID 17401360, PMID 12368813